# 1-Phosphatidyl-1D-myo-inositol 5-phosphate
KEGG compound C11557
Also called: 1,2-Diacyl-sn-glycero-3-phospho-(1'-myo-inositol-5'-phosphate)

[Properties]
  Formula: C11H18O16P2R2

[Reactions]
  ATP + 1-Phosphatidyl-1D-myo-inositol 5-phosphate <=> ADP + 1-Phosphatidyl-D-myo-inositol 4,5-bisphosphate (R05803, EC 2.7.1.149)
  1-Phosphatidyl-D-myo-inositol 4,5-bisphosphate + H2O <=> 1-Phosphatidyl-1D-myo-inositol 5-phosphate + Orthophosphate (R08981, EC 3.1.3.78)
  1-Phosphatidyl-1D-myo-inositol 3,5-bisphosphate + H2O <=> 1-Phosphatidyl-1D-myo-inositol 5-phosphate + Orthophosphate (R10928, EC 3.1.3.95)
  ATP + 1-Phosphatidyl-D-myo-inositol <=> ADP + 1-Phosphatidyl-1D-myo-inositol 5-phosphate (R10951, EC 2.7.1.150)

[Pathways]
  Inositol phosphate metabolism (map00562)
  Metabolic pathways (map01100)
  Phosphatidylinositol signaling system (map04070)
  Shigellosis (map05131)

[Networks]
  Shigella (nt06182)

[Classification]
  Lipids > GP  Glycerophospholipids > GP07 Glycerophosphoinositol monophosphates > GP0701 Diacylglycerophosphoinositol monophosphates

[Comment]
  Generic compound in reaction hierarchy

[Cross-references]
  PubChem: 13724
  ChEBI: 16500
